MNXR154709: Transport of ArgAlaThr, Extracellular

Reaction: PMF (MNXM01) [side 1] + Arginyl-Alanyl-Threonine (MNXM744619) [side 1] = PMF (MNXM01) [side 2] + Arginyl-Alanyl-Threonine (MNXM744619) [side 2]
Mass and charge balanced. Transport between compartments.
Compounds:
- PMF (MNXM01; mnx:PMF), H, charge 1, SMILES [H+]
- Arginyl-Alanyl-Threonine (MNXM744619; biggM:argalathr), C13H27N6O5, charge 1, SMILES CC(O)[C@@H](NC(=O)[C@H](C)NC(=O)[C@H](N)CCCNC(N)=[NH2+])C(=O)O

The same reaction in each source database:
- BiGG ARGALATHRt (Transport of ArgAlaThr, Extracellular): H+ [cytosol] + Arginyl-Alanyl-Threonine [cytosol] = H+ [extracellular] + Arginyl-Alanyl-Threonine [extracellular]
- VMH ARGALATHRt: h [extracellular] + Arginyl-Alanyl-Threonine [extracellular] => h [cytosol] + Arginyl-Alanyl-Threonine [cytosol]
